SynGO synapse annotation of Vgf
GO-CAM causal activity model. Organism: Rattus norvegicus.
Rationale: Exogenous VGF peptides acutely enhance synaptic activity. 30/4/2018 Pim - The authors show that BDNF-increases the expression of immediate Early Gene and of the VGF peptide. The VGF peptide is shown to modulate synaptic transmission when applied in culture.. Experimental description: "Low-density cultures of dissociated embryonic day 18 rat hippocampi (Sprague Dawley) ..." p. 10801
Gene products: Vgf

Annotated activities:
1. activity of Vgf [cell-based assay, patch-clamp recording, pharmacological assay: PMID 14645472]
   part of: synaptic signaling via neuropeptide (occurs in glutamatergic synapse (part of hippocampal formation)) [PMID 14645472]